ACAP1: pathway-derived functional interactions
Reactome functional interaction network. Organism: Homo sapiens.

ACAP1 acts on [activation, same complex] GULP1.
ACAP1 acts on and is acted on by [activation, same complex] ARF6.
ACAP1 is acted on by [activation] PLD1, PLD2.
ACAP1 is functionally linked, without direction, to [same complex, shared input] CLTC, SLC2A4.